OptFlux repository model iHZ565: Folate Biosynthesis
Organism: Sinorhizobium meliloti 1021
6 reactions and 6 genes.

- GTP + H2O -> 2-Amino-4-hydroxy-6-(erythro-1,2,3-trihydroxypropyl)dihydropteridine triphosphate + Formate + H+ in the cytosol. GTP cyclohydrolase I (EC 3.5.4.16), encoded by SMc01005.
- 2-Amino-4-hydroxy-6-(erythro-1,2,3-trihydroxypropyl)dihydropteridine triphosphate + 2 H2O -> Dihydroneopterin + H+ + Diphosphate + Phosphate in the cytosol. Dihydroneopterin dephosphorylase (EC 3.1.3.1), encoded by SMc03243.
- Dihydroneopterin -> 6-hydroxymethyl dihydropterin + Glycolaldehyde in the cytosol. dihydroneopterin aldolase (EC 4.1.2.25), encoded by SMc00463.
- 6-hydroxymethyl dihydropterin + ATP -> 6-hydroxymethyl-dihydropterin pyrophosphate + AMP + H+ in the cytosol. 6-hydroxymethyl-dihydropterin pyrophosphokinase (EC 2.7.6.3), encoded by SMc00465.
- 4-Aminobenzoate + 6-hydroxymethyl-dihydropterin pyrophosphate -> Dihydropteroate + Diphosphate in the cytosol. dihydropteroate synthase (EC 2.5.1.15), encoded by SMc00462.
- ATP + Dihydropteroate + L-Glutamate -> ADP + 7,8-Dihydrofolate + H+ + Phosphate in the cytosol. dihydrofolate synthase (EC 6.3.2.12), encoded by SMc02763.

Genes: SMc01005, SMc00465, SMc03243, SMc00463, SMc00462, SMc02763